Reaction: O2 + 2,3-Dihydroxytoluene <-> 2-Hydroxy-6-keto-2,4-heptadienoate (SABIO-RK)
Pathways: Degradation of aromatic compounds; Metabolic pathways; Microbial metabolism in diverse environments; Toluene degradation; Xylene degradation
KEGG Reaction: R04089
MetaNetX Reaction: MNXR152652

Burkholderia xenovorans LB400: biphenyl-2,3-diol 1,2-dioxygenase (EC 1.13.11.39), bphC (P47228). Source: Purification and crystallization of 2,3-dihydroxybiphenyl 1,2-dioxygenase (PMID 8428946).
  O2 + 2,3-Dihydroxytoluene => 2-Hydroxy-6-keto-2,4-heptadienoate; rate law Michaelis-Menten; pH 8, 25 °C; Km(2,3-Dihydroxytoluene) 0.00019 ± 2e-05 M
Cupriavidus necator: 3-carboxyethylcatechol 2,3-dioxygenase (EC 1.13.11.16).
  O2 + 2,3-Dihydroxytoluene => 2-Hydroxy-6-keto-2,4-heptadienoate; rate law Michaelis-Menten; recombinant; pH 8, 20 °C; Km(2,3-Dihydroxytoluene) 0.00013 M, concentration(2,3-Dihydroxytoluene) 2.6e-05 to 0.00065 M
Pseudomonas stutzeri: catechol 2,3-dioxygenase (EC 1.13.11.2), cdo (Q8KLV4). Source: The role of the conserved residues His-246, His-199, and Tyr-255 in the catalysis of catechol 2,3-dioxygenase from Pseudomonas stutzeri OX1 (PMID 15347689).
  2,3-Dihydroxytoluene + O2 => 2-Hydroxy-6-keto-2,4-heptadienoate; recombinant; pH 7.5, 25 °C; kcat 112 s^-1, Km(2,3-Dihydroxytoluene) 3.8e-06 ± 6e-07 M
Rhodococcus sp.: catechol 2,3-dioxygenase (EC 1.13.11.2).
  2,3-Dihydroxytoluene + O2 => 2-Hydroxy-6-keto-2,4-heptadienoate; recombinant; pH 8.1, 8 °C; Km(2,3-Dihydroxytoluene) 0.0004 M